# PRKCA-binding protein
KEGG ortholog K24062
Symbol: PICK1

[Functional classification]
KEGG Orthology (KO) > Brite Hierarchies > Protein families: signaling and cellular processes > Domain-containing proteins not elsewhere classified
Domain-containing proteins not elsewhere classified > PDZ domain-containing proteins > Other PDZ domain-containing proteins

[Genes in model organisms]
Homo sapiens (human): PICK1
Mus musculus (house mouse): Pick1
Drosophila melanogaster (fruit fly): PICK1
Caenorhabditis elegans (nematode): Y57G11C.22
Rattus norvegicus (rat): Pick1
Danio rerio (zebrafish): pick1

[Cross-references]
GO: 0071933

[References]
Takeya R et al. Interaction of the PDZ domain of human PICK1 with class I ADP-ribosylation factors. Biochem Biophys Res Commun 267:149-55 (2000) PMID:10623590
